COX5A (SGD:S000004997)
Organism: Saccharomyces cerevisiae S288C
Type: Gene Ontology causal activity model

Annotated activities:
- COX5A acts in mitochondrial electron transport, cytochrome c to oxygen [direct assay: PMID 1331058]
Other statements:
- COX5A (contributes to cytochrome-c oxidase activity) [mutant phenotype: PMID 1847916]
- COX5A (located in mitochondrion) [high throughput direct assay: PMID 24769239]
- COX5A (part of respiratory chain complex IV) [direct assay: PMID 1331058]